EC 2.8.2.5: chondroitin 4-sulfotransferase (BRENDA) (part 2 of 2)

Post-translational modification:
- glycoprotein (contains about 35% N-linked oligosaccharides, treatment of enzyme with peptide N-glycosidase F causes a marked decrease in activity, production of active form of recombinant enzyme is inhibited by tunicamycin); Rattus norvegicus [Yusa 2005]
- glycoprotein (enzyme contains 4 potential N-glycosylation sites); Mus musculus [Yamauchi 2000]
- glycoprotein (enzyme contains N-linked oligosaccharides); Rattus norvegicus, Mus musculus [Yamauchi 1999, Yamauchi 2000]
- glycoprotein four potential glycosylation sites in human C4ST-1: Asn205, Asn223, Asn321, and Asn342. Enzyme C4ST-1 requires glycosylation for its activity. The enzyme completely loses activity when deglycosylated by treatment with PNGase F. In particular, the glycosylation site Asn342 near the C-terminus is believed to be essential to the activity of C4ST-1 since the mutant devoid of this site lost significant activity compared to the wild-type enzyme. Asn223 and Asn342 are thought to contribute mainly to the stability of the protein rather than to the production of the active enzyme. The recombinant glycosylated form of C4ST-1 shows lower stability than the non-glycosylated form; Homo sapiens [He 2017]

Variants:
- CS-deficient sog9 cells, derived from gro2C cells partially resistant to HSV-1 infection and defective in the expression of heparan sulfate because of a splice site mutation in the EXT1 gene encoding the HS-synthesizing enzyme, have a defect in the expression of C4ST-1 in addition to EXT1, decrease in the amount of chondroitin sulfate in sog9 cells is the result of a reduction in the length of chondroitin sulfate chains, glycosyltransferases participating in the biosynthesis of chondroitin sulfate are not affected in sog9 cells, rescue of sog9 cells only by introducing C4ST-1; Mus musculus [Uyama 2006]
- deletion of N-glycosylation sites, loss of the N-glycosylation site at the C-terminus reduces activity by 80%; Rattus norvegicus [Yusa 2005]
- functional knockdown of C4ST-1 with specific antisense morpholino-oligonucleotides leads to a marked decrease in the 4-O-sulfation and amount of chondroitin sulfate in the embryos. Consistent with the preferential expression in the rostrocaudal axis, C4ST-1 morphants display morphological defects exemplified by a ventrally bent trunk and a curled and/or kinky tail, largely due to misregulated myotomal myod expression, implying perturbation of axial muscle differentiation in somites. Rescue of morphological phenotypes of the MO1-injected embryos by injection with zebrafish C4ST-1 RNA, phenotypes, overview; Danio rerio [Mizumoto 2009]
- gene-trap mutation in bone morphogenic protein-induced enzyme causes severe chondrodysplasia characterised by disorganised cartilage growth plate as well as specific alterations in the orientation of chondrocyte columns. Phenotype is associated with chondroitin sulfation imbalance, mislocalization of chondroitin sulfate and imbalance of apoptotic signals; Mus musculus [Kluppel 2005]
- reconstitution of the chondroitin biosynthesis pathway in a recombinant Bacillus subtilis strain using sucrose as carbon source, method optimization, overview. Specific sulfation transformation systems are successfully constructed and optimized by combining the purified aryl sulfotransferase IV (ASST IV, EC 2.8.2.1), chondroitin 4-sulfotransferase (C4ST) and chondroitin 6-sulfotransferase (C6ST, EC 2.8.2.17). Chondroitin sulfate A and C are enzymatically transformed from chondroitin at conversion rates of 98% and 96%, respectively. The ASST IV enzyme is used for PAPS regeneration. Purification of CS disaccharides by anion exchange chrmatography and NMR analysis of the composition of CS disaccharides; Rattus norvegicus [Zhou 2018]
- translocations t(12,14)(q23,q32) in a patient with B-cell chronic lymphocytic leukemia result in expression of two truncated forms of enzyme protein, resulting in disturbance of the cellular distribution of enzyme, and further in deregulation of a chondroitin-sulfate dependent pathway specific to the hematopoietic lineage; Homo sapiens [Schmidt 2004]
- R186A (the mutant fails to bind 3'-phosphoadenylyl sulfate); Mus musculus [Izumikawa 2011]

Subunits:
- the deglycosylated enzyme forms dimers in solution of 70 kDa; Rattus norvegicus [Yamauchi 1999]
- monomer (1 * 35000, deglycosylated protein, SDS-PAGE); Rattus norvegicus [Yamauchi 1999]
- monomer (1 * 50000-54000, nonreducing conditions, SDS-PAGE); Rattus norvegicus [Yamauchi 1999]
- monomer (1 * 60000-64000, reducing conditions, SDS-PAGE); Rattus norvegicus [Yamauchi 1999]
- x 50000, recombinant His6-tagged C4ST-1, SDS-PAGE; Homo sapiens [He 2017]

Molecular weight:
- 35000 Da (1 * 35000, deglycosylated protein, SDS-PAGE); Rattus norvegicus [Yamauchi 1999]
- 50000 Da (about, gel filtration); Rattus norvegicus [Yamauchi 1999]

pH optimum:
- 5.5-7.5; Gallus gallus [Delfert 1985]
- 6.2; Gallus gallus [Habuchi 1991]
- 6.4; Gallus gallus [Habuchi 1982]
- 6.5; Homo sapiens [Kang 2002]
- 6.5 (assay at); Mus musculus [Sugumaran 1988]
- 6.8 (assay at); Homo sapiens, Mus musculus [Hiraoka 2000, Yamauchi 2000, Mikami 2003]
- 7 (assay at); Rattus norvegicus [Zhou 2018]
- 7.2; Rattus norvegicus [Yamauchi 1999]
- 7.5 (assay at); Gallus gallus [Habuchi 1980]

Temperature optimum:
- 28 °C (assay at); Homo sapiens [Kang 2002, Mikami 2003]
- 37 assay at; Homo sapiens [He 2017]
- 37 °C (assay at); Gallus gallus, Mus musculus, Rattus norvegicus, Homo sapiens [Habuchi 1982, Sugumaran 1988, Sugumaran 1986, Habuchi 1991, Delfert 1985, Habuchi 1980, Yamauchi 1999, Hiraoka 2000, Yamauchi 2000, Mikami 2003, Uyama 2006, Zhou 2018]

Temperature range:
- isozyme C4ST3 shows very poor activity with chondroitin and partially desulfated dermatan sulfate as substrates at 37°C compared to 28°C; Homo sapiens [Mikami 2003]

Storage:
- -20°C, purified enzyme, loss of 80% activity; Rattus norvegicus [Yamauchi 1999]

Cloning:
- DNA sequence determination and analysis, chromosome mapping at p22 region of chromosome 7, expression in CHO cells; Homo sapiens [Hiraoka 2000]
- DNA sequence determination and analysis, located on chromosome 3, genomic organisation, expression as myc- and His-tagged enzyme in CHO cells; Homo sapiens [Kang 2002]
- DNA sequence dtermination and analysis, chromosome mapping at q23 region of chromosome 12, expression in CHO cells; Homo sapiens [Hiraoka 2000]
- expressed in COS-1 cells; Caenorhabditis elegans [Izumikawa 2016]
- expressed in HEK-293 cells; Caenorhabditis elegans [Dierker 2016]
- expressed in L cells; Mus musculus [Izumikawa 2012]
- expression analysis; Mus musculus [Duelli 2009]
- expression as N-terminally truncated enzyme, lacking the first 57 amino acids, in COS-1 cells; Homo sapiens [Mikami 2003]
- expression as N-terminally truncated enzyme, lacking the first 76 amino acids, in COS-1 cells; Homo sapiens [Mikami 2003]
- expression of C4ST-1 in enzyme-deficient sog9 cells; Mus musculus [Uyama 2006]
- gene C4ST, recombinant expression in Bacillus subtilis strain E168C, Escherichia coli strain BL21(DE3), and Pichia pastoris strain GS115, coexpression with ASSTIV and C6ST from Rattus norvegicus, subcloning in Escherichia coli strain JM109. Chondroitin extraction and quantification; Rattus norvegicus [Zhou 2018]
- gene C4ST-1, DNA and amino acid sequence determination and analysis, sequence comparison and phylogenetic analysis; Danio rerio [Mizumoto 2009]
- gene C4ST-2, DNA and amino acid sequence determination and analysis, sequence comparison and phylogenetic analysis; Danio rerio [Mizumoto 2009]
- genes C4ST-1 and C4ST-2, quantitative expression analysis; Sus scrofa [Mitsunaga 2006]
- genetic library screening, DNA and amino acid sequence determination and analysis, transient functional overexpression of wild-type and FLAG-tagged enzyme in COS-7 cells, control expression of C4ST in antisense orientation; Mus musculus [Yamauchi 2000]
- quantitative RT-PCR enzyme expression analysis; Amphiura filiformis [Ramachandra 2017]
- recombinant expression of non-glycosylated and glycosylated His6-tagged C4ST-1 construct in Escherichia coli strain BL21 Star(DE3), recombinant expression in Pichia pastoris strain ATCC 76273, both in its non-glycosylated and glycosylated forms, leads to an unstable enzyme. Glycosylation of the yeast-expressed sulfotransferase does not improve its overall stability. The activity of the purified Pichia pastoris expressing C4ST-1 is completely lost after 72 h; Homo sapiens [He 2017]

Purification:
- 1920fold, to homogeneity, from the serum-free cell culture medium; Rattus norvegicus [Yamauchi 1999]
- cobalt resin column chromatography; Caenorhabditis elegans [Dierker 2016]
- IgG-Sepharose bead chromatography; Caenorhabditis elegans [Izumikawa 2016]
- recombinant His-tagged isozyme C4ST3 from CHO cells; Homo sapiens [Kang 2002]
- recombinant His6-tagged C4ST-1 from Escherichia coli strain BL21 Star(DE3) by nickel affinity chromatography; Homo sapiens [He 2017]
- sephadex G-25 chromatography; Mus musculus [Ohtake 2008, Akita 2008]

Application:
- medicine (gene-trap mutation in bone morphogenic protein-induced enzyme causes severe chondrodysplasia characterised by disorganised cartilage growth plate as well as specific alterations in the orientation of chondrocyte columns. Phenotype is associated with chondroitin sulfation imbalance, mislocalization of chondroitin sulfate and imbalance of apoptotic signals); Mus musculus [Kluppel 2005]
- medicine (the enzyme is an independent unfavorable prognostic factor for ovarian cancer progression); Homo sapiens [Oliveira-Ferrer 2015]
- medicine (translocations t(12,14)(q23,q32) in a patient with B-cell chronic lymphocytic leukemia result in expression of two truncated forms of enzyme protein, resulting in disturbance of the cellular distribution of enzyme, and further in deregulation of a chondroitin-sulfate dependent pathway specific to the hematopoietic lineage); Homo sapiens [Schmidt 2004]
- synthesis (the enzyme is used for large scale chondroitin sulfate synthesis in a coupled system with aryl sulfotransferase IV and chondroitin 6-sulfotransferase, overview); Rattus norvegicus [Zhou 2018]

Names used:
- the enzyme belongs to the chondroitin/dermatan 4-O-sulfotransferase, C4ST/D4ST, family; Mus musculus [Uyama 2006]
- C41C4.1; Caenorhabditis elegans [Izumikawa 2016, Dierker 2016]
- C4ST; Rattus norvegicus, Homo sapiens, Mus musculus, Sus scrofa [Yamauchi 1999, Hiraoka 2000, Yamauchi 2000, Kang 2002, Mitsunaga 2006, Akita 2008, Bhattacharyya 2015a, Zhou 2018]
- C4ST-1; Danio rerio, Mus musculus, Homo sapiens [Mizumoto 2009, Duelli 2009, Izumikawa 2011, Mizumoto 2013, Nadanaka 2016, He 2017]
- C4ST-2; Danio rerio, Mus musculus [Mizumoto 2009, Duelli 2009, Izumikawa 2012]
- C4ST1; Rattus norvegicus [Bhattacharyya 2015b]
- C4ST2; Homo sapiens [Yamaguchi 2018]
- carbohydrate (chondroitin-4)sulfotransferase 11; Rattus norvegicus [Bhattacharyya 2015b]
- carbohydrate sulfotransferase; Caenorhabditis elegans [Dierker 2016]
- Chn 4-O-sulfotransferase; Caenorhabditis elegans [Izumikawa 2016]
- chondroitin 4-O-sulfotransferae-1; Mus musculus [Mizumoto 2013]
- chondroitin 4-O-sulfotransferase; Homo sapiens, Caenorhabditis elegans [Hiraoka 2000, Izumikawa 2016]
- chondroitin 4-O-sulfotransferase 2; Homo sapiens [Yamaguchi 2018]
- chondroitin 4-O-sulfotransferase-1; Mus musculus, Danio rerio [Uyama 2006, Akita 2008, Mizumoto 2009, Izumikawa 2011, Nadanaka 2016]
- chondroitin 4-O-sulfotransferase-2; Danio rerio, Mus musculus [Mizumoto 2009, Izumikawa 2012]
- chondroitin 4-sulfotransferase 1; Mus musculus, Rattus norvegicus [Duelli 2009, Bhattacharyya 2015b]
- chondroitin 4-sulfotransferase 2; Mus musculus [Duelli 2009]
- chondroitin-4-O-sulfotransferase; Homo sapiens [He 2017]
- chondroitin-4-O-sulfotransferase 2; Amphiura filiformis [Ramachandra 2017]
- chondroitin-4-sulfotransferase; Homo sapiens, Mus musculus [Bhattacharyya 2015a, Oliveira-Ferrer 2015, He 2017]
- chst-1; Caenorhabditis elegans [Dierker 2016]
- CHST11; Homo sapiens, Mus musculus, Rattus norvegicus [Schmidt 2004, Mizumoto 2013, Nadanaka 2016, Bhattacharyya 2015a, Bhattacharyya 2015b, Oliveira-Ferrer 2015]
- CS GalNAc 4-O-sulfotransferase; Sus scrofa [Mitsunaga 2006]
- CS-sulfotransferase; Caenorhabditis elegans [Dierker 2016]
- mC4ST-1; Mus musculus [Ohtake 2008]

KM (mM):
- 0.00125 3'-phosphoadenylyl sulfate pH 7.0, 37°C, recombinant enzyme expressed in Escherichia coli; Homo sapiens [He 2017]
- 0.0038 chondroitin pH 7.0, 37°C, recombinant enzyme expressed in Escherichia coli; Homo sapiens [He 2017]
- 0.036 3'-phosphoadenylyl sulfate pH 7.0, 37°C, recombinant enzyme expressed in Pichia pastoris; Homo sapiens [He 2017]
- 0.157 chondroitin pH 7.0, 37°C, recombinant enzyme expressed in Pichia pastoris; Homo sapiens [He 2017]
- two-substrate Michaelis-Menten kinetic analysis; Homo sapiens [He 2017]

pH Optimum:
- 7 assay at; Homo sapiens [He 2017]

References:
[Habuchi 1982] Habuchi, O.; Miyashita, N. Separation and characterization of chondroitin 6-sulfotransferase and chondroitin 4-sulfotransferase from chick embryo cartilage (1982), Biochim. Biophys. Acta, 717, 414-421.
[Sugumaran 1988] Sugumaran, G.; Silbert, J.E. Sulfation of chondroitin. Specificity, degree of sulfation, and detergent effects with 4-sulfating and 6-sulfating microsomal systems (1988), J. Biol. Chem., 263, 4673-4678.
[Sugumaran 1986] Sugumaran, G.; Cogburn, J.N.; Silbert, J.E. Simultaneous sulfation of endogenous chondroitin sulfate and chondroitin-derived oligosaccharides. Studies with separate 4-sulfating and 6-sulfating microsomal systems (1986), J. Biol. Chem., 261, 12659-12664.
[Habuchi 1991] Habuchi, O.; Tsuzuki, M.; Takeuchi, I.; Hara, M.; Matsui, Y.; Ashikari, S. Secretion of chondroitin 6-sulfotransferase and chondroitin 4-sulfotransferase from cultured chick embryo chondrocytes (1991), Biochim. Biophys. Acta, 1133, 9-16.
[Delfert 1985] Delfert, D.M.; Conrad, H.E. Sulfation of chondroitin oligosaccharides in vitro. Analysis of sulfation ratios (1985), J. Biol. Chem., 260, 14446-14451.
[Habuchi 1980] Habuchi, O.; Miyata, K. Stimulation of glycosaminoglycan sulfotransferase from chick embryo cartilage by basic proteins and polyamines (1980), Biochim. Biophys. Acta, 616, 208-217.
[Yamauchi 1999] Yamauchi, S.; Hirahara, Y.; Usui, H.; Takeda, Y.; Hoshino, M.; Fukuta, M.; Kimura, J.H.; Habuchi, O. Purification and characterization of chondroitin 4-sulfotransferase from the culture medium of a rat chondrosarcoma cell line (1999), J. Biol. Chem., 274, 2456-2463.
[Hiraoka 2000] Hiraoka, N.; Nakagawa, H.; Ong, E.; Akama, T.O.; Fukuda, M.N.; Fukuda, M. Molecular cloning and expression of two distinct human chondroitin 4-O-sulfotransferases that belong to the HNK-1 sulfotransferase gene family (2000), J. Biol. Chem., 275, 20188-20196.
[Yamauchi 2000] Yamauchi, S.; Mita, S.; Matsubara, T.; Fukuta, M.; Habuchi, H.; Kimata, K.; Habuchi, O. Molecular cloning and expression of chondroitin 4-sulfotransferase (2000), J. Biol. Chem., 275, 8975-8981.
[Kang 2002] Kang, H.G.; Evers, M.R.; Xia, G.; Baenziger, J.U.; Schachner, M. Molecular cloning and characterization of chondroitin-4-O-sulfotransferase-3. A novel member of the HNK-1 family of sulfotransferases (2002), J. Biol. Chem., 277, 34766-34772.
[Mikami 2003] Mikami, T.; Mizumoto, S.; Kago, N.; Kitagawa, H.; Sugahara, K. Specificities of three distinct human chondroitin/dermatan N-acetylgalactosamine 4-O-sulfotransferases demonstrated using partially desulfated dermatan sulfate as an acceptor. Implication of differential roles in dermatan sulfate biosynthesis (2003), J. Biol. Chem., 278, 36115-36127.
[Yusa 2005] Yusa, A.; Kitajima, K.; Habuchi, O. N-linked oligosaccharides are required to produce and stabilize the active form of chondroitin 4-sulphotransferase-1 (2005), Biochem. J., 388, 115-121.
[Kluppel 2005] Kluppel, M.; Wight, T.N.; Chan, C.; Hinek, A.; Wrana, J.L. Maintenance of chondroitin sulfation balance by chondroitin-4-sulfotransferase 1 is required for chondrocyte development and growth factor signaling during cartilage morphogenesis (2005), Development, 132, 3989-4003.
[Schmidt 2004] Schmidt, H.H.; Dyomin, V.G.; Palanisamy, N.; Itoyama, T.; Nanjangud, G.; Pirc-Danoewinata, H.; Haas, O.A.; Chaganti, R.S. Deregulation of the carbohydrate (chondroitin 4) sulfotransferase 11 (CHST11) gene in a B-cell chronic lymphocytic leukemia with a t(12;14)(q23;q32) (2004), Oncogene, 23, 6991-6996.
[Mitsunaga 2006] Mitsunaga, C.; Mikami, T.; Mizumoto, S.; Fukuda, J.; Sugahara, K. Chondroitin sulfate/dermatan sulfate hybrid chains in the development of cerebellum. Spatiotemporal regulation of the expression of critical disulfated disaccharides by specific sulfotransferases (2006), J. Biol. Chem., 281, 18942-18952.
[Uyama 2006] Uyama, T.; Ishida, M.; Izumikawa, T.; Trybala, E.; Tufaro, F.; Bergstroem, T.; Sugahara, K.; Kitagawa, H. Chondroitin 4-O-sulfotransferase-1 regulates E disaccharide expression of chondroitin sulfate required for Herpes simplex virus infectivity (2006), J. Biol. Chem., 281, 38668-38674.
[Ohtake 2008] Ohtake, S.; Kondo, S.; Morisaki, T.; Matsumura, K.; Kimata, K.; Habuchi, O. Expression of sulfotransferases involved in the biosynthesis of chondroitin sulfate E in the bone marrow derived mast cells (2008), Biochim. Biophys. Acta, 1780, 687-695.
[Akita 2008] Akita, K.; von Holst, A.; Furukawa, Y.; Mikami, T.; Sugahara, K.; Faissner, A. Expression of multiple chondroitin/dermatan sulfotransferases in the neurogenic regions of the embryonic and adult central nervous system implies that complex chondroitin sulfates have a role in neural stem cell maintenance (2008), Stem Cells, 26, 798-809.
[Mizumoto 2009] Mizumoto, S.; Mikami, T.; Yasunaga, D.; Kobayashi, N.; Yamauchi, H.; Miyake, A.; Itoh, N.; Kitagawa, H.; Sugahara, K. Chondroitin 4-O-sulfotransferase-1 is required for somitic muscle development and motor axon guidance in zebrafish (2009), Biochem. J., 419, 387-399.
[Duelli 2009] Duelli, A.; Roennberg, E.; Waern, I.; Ringvall, M.; Kolset, S.O.; Pejler, G. Mast cell differentiation and activation is closely linked to expression of genes coding for the serglycin proteoglycan core protein and a distinct set of chondroitin sulfate and heparin sulfotransferases (2009), J. Immunol., 183, 7073-7083.
[Izumikawa 2011] Izumikawa, T.; Okuura, Y.; Koike, T.; Sakoda, N.; Kitagawa, H. Chondroitin 4-O-sulfotransferase-1 regulates the chain length of chondroitin sulfate in co-operation with chondroitin N-acetylgalactosaminyltransferase-2 (2011), Biochem. J., 434, 321-331.
[Izumikawa 2012] Izumikawa, T.; Koike, T.; Kitagawa, H. Chondroitin 4-O-sulfotransferase-2 regulates the number of chondroitin sulfate chains initiated by chondroitin N-acetylgalactosaminyltransferase-1 (2012), Biochem. J., 441, 697-705.
[Mizumoto 2013] Mizumoto, S.; Watanabe, M.; Yamada, S.; Sugahara, K. Expression of N-acetylgalactosamine 4-sulfate 6-O-sulfotransferase involved in chondroitin sulfate synthesis is responsible for pulmonary metastasis (2013), BioMed Res. Int., 2013, 656319.
[Nadanaka 2016] Nadanaka, S.; Kinouchi, H.; Kitagawa, H. Histone deacetylase-mediated regulation of chondroitin 4-O-sulfotransferase-1 (Chst11) gene expression by Wnt/beta-catenin signaling (2016), Biochem. Biophys. Res. Commun., 480, 234-240.
[Bhattacharyya 2015a] Bhattacharyya, S.; Feferman, L.; Tobacman, J.K. Regulation of chondroitin-4-sulfotransferase (CHST11) expression by opposing effects of arylsulfatase B on BMP4 and Wnt9A (2015), Biochim. Biophys. Acta, 1849, 342-352.
[Izumikawa 2016] Izumikawa, T.; Dejima, K.; Watamoto, Y.; Nomura, K.H.; Kanaki, N.; Rikitake, M.; Tou, M.; Murata, D.; Yanagita, E.; Kano, A.; Mitani, S.; Nomura, K.; Kitagawa, H. Chondroitin 4-O-sulfotransferase is indispensable for sulfation of chondroitin and plays an important role in maintaining normal life span and oxidative stress responses in nematodes (2016), J. Biol. Chem., 291, 23294-23304.
[Bhattacharyya 2015b] Bhattacharyya, S.; Zhang, X.; Feferman, L.; Johnson, D.; Tortella, F.C.; Guizzetti, M.; Tobacman, J.K. Decline in arylsulfatase B and increase in chondroitin 4-sulfotransferase combine to increase chondroitin 4-sulfate in traumatic brain injury (2015), J. Neurochem., 134, 728-739.
[Dierker 2016] Dierker, T.; Shao, C.; Haitina, T.; Zaia, J.; Hinas, A.; Kjellen, L. Nematodes join the family of chondroitin sulfate-synthesizing organisms: Identification of an active chondroitin sulfotransferase in Caenorhabditis elegans (2016), Sci. Rep., 6, 34662.
[Oliveira-Ferrer 2015] Oliveira-Ferrer, L.; Hessling, A.; Trillsch, F.; Mahner, S.; Milde-Langosch, K. Prognostic impact of chondroitin-4-sulfotransferase CHST11 in ovarian cancer (2015), Tumour Biol., 36, 9023-9030.
[He 2017] He, W.; Zhu, Y.; Shirke, A.; Sun, X.; Liu, J.; Gross, R.A.; Koffas, M.A.G.; Linhardt, R.J.; Li, M. Expression of chondroitin-4-O-sulfotransferase in Escherichia coli and Pichia pastoris (2017), Appl. Microbiol. Biotechnol., 101, 6919-6928 .
[Yamaguchi 2018] Yamaguchi, K.; Asakura, K.; Imamura, M.; Kawai, G.; Sakamoto, T.; Furihata, T.; Linhardt, R.J.; Igarashi, K.; Toida, T.; Higashi, K. Polyamines stimulate the CHSY1 synthesis through the unfolding of the RNA G-quadruplex at the 5-untraslated region (2018), Biochem. J., 475, 3797-3812 .
[Zhou 2018] Zhou, Z.; Li, Q.; Huang, H.; Wang, H.; Wang, Y.; Du, G.; Chen, J.; Kang, Z. A microbial-enzymatic strategy for producing chondroitin sulfate glycosaminoglycans (2018), Biotechnol. Bioeng., 115, 1561-1570 .
[Ramachandra 2017] Ramachandra, R.; Namburi, R.B.; Dupont, S.T.; Ortega-Martinez, O.; van Kuppevelt, T.H.; Lindahl, U.; Spillmann, D. A potential role for chondroitin sulfate/dermatan sulfate in arm regeneration in Amphiura filiformis (2017), Glycobiology, 27, 438-449 .